MNXR181849: aldehyde dehydrogenase [NAD(P)+]

Reaction: 5-triacontenal (MNXM38304) + NADP(+) (MNXM5) + H2O (WATER) = triacontanoate (MNXM61353) + NADPH (MNXM738702)
Not balanced or not checked.
Compounds:
- 5-triacontenal (MNXM38304; metacycM:CPD-7914), C30H58O, charge 0, SMILES CCCCCCCCCCCCCCCCCCCCCCCC/C=C/CCCC=O
- NADP(+) (MNXM5; chebi:58349), C21H25N7O17P3, charge -3, SMILES NC(=O)C1=CC=C[N+]([C@@H]2O[C@H](COP(=O)([O-])OP(=O)([O-])OC[C@H]3O[C@@H](N4C=NC5=C4N=CN=C5N)[C@H](OP(=O)([O-])[O-])[C@@H]3O)[C@@H](O)[C@H]2O)=C1
- H2O (WATER; mnx:WATER), H2O, charge 0, SMILES [H]O[H]
- triacontanoate (MNXM61353; chebi:31004), C30H59O2, charge -1, SMILES CCCCCCCCCCCCCCCCCCCCCCCCCCCCCC(=O)[O-]
- NADPH (MNXM738702; chebi:57783), C21H26N7O17P3, charge -4, SMILES NC(=O)C1=CN([C@@H]2O[C@H](COP(=O)([O-])OP(=O)([O-])OC[C@H]3O[C@@H](N4C=NC5=C4N=CN=C5N)[C@H](OP(=O)([O-])[O-])[C@@H]3O)[C@@H](O)[C@H]2O)C=CC1
EC numbers: 1.2.1.5 (aldehyde dehydrogenase [NAD(P)(+)])

The same reaction in each source database:
- ModelSEED rxn36535 (aldehyde dehydrogenase [NAD(P)+]; ALDEHYDE-DEHYDROGENASE-NADORNOP+-RXN.c.metaexp.CPD-7837_CPD-7914_NADP_NADPH; ALDH; aldehyde:NAD(P)+ oxidoreductase): H2O + NADP + 5-triacontenal = NADPH + melissate
